# polyadenylate-binding protein-interacting protein 1
KEGG ortholog K14322
Symbol: PAIP1

## Functional classification
- KEGG Orthology (KO) > Brite Hierarchies > Protein families: genetic information processing > Messenger RNA biogenesis
- Messenger RNA biogenesis > Eukaryotic type > mRNA surveillance and transport factors > Transport factors > eIF4F and regulatory proteins

## Genes in model organisms
- Homo sapiens (human): PAIP1
- Mus musculus (house mouse): Paip1
- Drosophila melanogaster (fruit fly): Paip1
- Caenorhabditis elegans (nematode): pqn-27
- Rattus norvegicus (rat): Paip1
- Danio rerio (zebrafish): paip1

## Cross-references
- GO: 0008494

## References
- Craig AW et al. Interaction of polyadenylate-binding protein with the eIF4G homologue PAIP enhances translation. Nature 392:520-3 (1998) PMID:9548260
